RHEA:59168: long-chain fatty acid adenylase/transferase FadD23

Enzyme classification: EC 6.2.1.57, long-chain fatty acid adenylase/transferase FadD23
Equation: holo-[(hydroxy)phthioceranic acid synthase] + octadecanoate + ATP = octadecanoyl-[(hydroxy)phthioceranic acid synthase] + AMP + diphosphate
Left side:
- holo-[(hydroxy)phthioceranic acid synthase]: GENERIC:15305; reactive part O-(pantetheine-4'-phosphoryl)-L-serine residue (CHEBI:64479)
- octadecanoate: CHEBI:25629; formula C18H35O2, charge -1; SMILES CCCCCCCCCCCCCCCCCC(=O)[O-]
- ATP [ATP(4−)]: CHEBI:30616; formula C10H12N5O13P3, charge -4; SMILES Nc1ncnc2c1ncn2[C@@H]1O[C@H](COP(=O)([O-])OP(=O)([O-])OP(=O)([O-])[O-])[C@@H](O)[C@H]1O
Right side:
- octadecanoyl-[(hydroxy)phthioceranic acid synthase]: GENERIC:15306; reactive part O-(S-octadecanoylpantetheine-4'-phosphoryl)-L-serine residue (CHEBI:78495)
- AMP [adenosine 5'-monophosphate(2−)]: CHEBI:456215; formula C10H12N5O7P, charge -2; SMILES Nc1ncnc2c1ncn2[C@@H]1O[C@H](COP(=O)([O-])[O-])[C@@H](O)[C@H]1O
- diphosphate [diphosphate(3−)]: CHEBI:33019; formula HO7P2, charge -3; SMILES O=P([O-])([O-])OP(=O)([O-])O
Reaction SMILES (left to right): *N[C@@H](COP(=O)([O-])OCC(C)(C)[C@@H](O)C(=O)NCCC(=O)NCCS)C(*)=O.CCCCCCCCCCCCCCCCCC(=O)[O-].NC1=NC=NC2=C1N=CN2[C@@H]1O[C@H](COP(=O)([O-])OP(=O)([O-])OP(=O)([O-])[O-])[C@@H](O)[C@H]1O>>*N[C@@H](COP(=O)([O-])OCC(C)(C)[C@@H](O)C(=O)NCCC(=O)NCCSC(=O)CCCCCCCCCCCCCCCCC)C(*)=O.NC1=NC=NC2=C1N=CN2[C@@H]1O[C@H](COP(=O)([O-])[O-])[C@@H](O)[C@H]1O.O=P([O-])([O-])OP(=O)([O-])O
Status: approved, chemically balanced.
Cross-references: MetaCyc RXN-18542; KEGG R12395
Comment: Multi-step reaction: RHEA:59208 and RHEA:59212

Enzymes curated in Swiss-Prot (3 proteins, 3 organisms):
- Mycobacterium bovis (strain ATCC BAA-935 / AF2122/97): fadD23, Long-chain-fatty-acid--AMP ligase FadD23 (Q7TVK7; by similarity)
- Mycobacterium tuberculosis (strain ATCC 25618 / H37Rv): fadD23, Long-chain-fatty-acid--AMP ligase FadD23 (P9WQ47; curator inference; PMID:17768256)
- Mycobacterium tuberculosis (strain CDC 1551 / Oshkosh): fadD23, Long-chain-fatty-acid--AMP ligase FadD23 (P9WQ46; by similarity)

Literature: PMID:17389997, PMID:17768256
